Causal activity model. Organism: Saccharomyces cerevisiae S288C.

1. activity of YLL053C [GO_REF:0000015]
   occurs in: cellular_component [GO_REF:0000015]
   part of: biological_process [GO_REF:0000015]

Gene products: YLL053C

Model: enabled by YLL053C Scer